Text mining of the figure suggests these Homo sapiens genes: CHEK2, ERBB2, ATM, CHEK1

Caption: Model depicting temporal activation of checkpoint signalling cascade following NEU damage on cells. According to the model, ATM-Chk2 pathway gets activated at 10 minutes post NEU damage followed by activation of Chk1 signalling cascade at 20 minutes.
Paper: N-nitroso-N-ethylurea activates DNA damage surveillance pathways and induces transformation in mammalian cells. Satish Bodakuntla, et al. BMC Cancer. 2014;14:287-287. PMC4021545, Figure 6
Pathway figure: Model depicting temporal activation of checkpoint signalling cascade following NEU damage on cells
